MNXR142633: R group artificial flux

Reaction: 8 (6Z,9Z,12Z,15Z)-octadecatetraenoyl-CoA [side 1] + 16 FADH2 [side 2] + 16 NADPH [side 2] = 16 FAD [side 2] + 9 R group 2 Coenzyme A homo sapiens [side 1] + 16 NADP(+) [side 2]
Not balanced or not checked. Transport between compartments.
Compounds:
- (6Z,9Z,12Z,15Z)-octadecatetraenoyl-CoA (MNXM1103967; chebi:71489), C39H58N7O17P3S, charge -4, SMILES CC/C=C\C/C=C\C/C=C\C/C=C\CCCCC(=O)SCCNC(=O)CCNC(=O)[C@H](O)C(C)(C)COP(=O)([O-])OP(=O)([O-])OC[C@H]1O[C@@H](N2C=NC3=C2N=CN=C3N)[C@H](O)[C@@H]1OP(=O)([O-])[O-]
- FADH2 (MNXM1105762; chebi:58307), C27H33N9O15P2, charge -2, SMILES CC1=CC2=C(C=C1C)N(C[C@H](O)[C@H](O)[C@H](O)COP(=O)([O-])OP(=O)([O-])OC[C@H]1O[C@@H](N3C=NC4=C3N=CN=C4N)[C@H](O)[C@@H]1O)C1=C(N2)C(=O)NC(=O)N1
- NADPH (MNXM738702; chebi:57783), C21H26N7O17P3, charge -4, SMILES NC(=O)C1=CN([C@@H]2O[C@H](COP(=O)([O-])OP(=O)([O-])OC[C@H]3O[C@@H](N4C=NC5=C4N=CN=C5N)[C@H](OP(=O)([O-])[O-])[C@@H]3O)[C@@H](O)[C@H]2O)C=CC1
- FAD (MNXM1364149; chebi:57692), C27H33N9O15P2, charge 0, SMILES CC1=CC2=C(C=C1C)N(C[C@H](O)[C@H](O)[C@H](O)COP(=O)(O)OP(=O)(O)OC[C@H]1O[C@@H](N3C=NC4=C3N=CN=C4N)[C@H](O)[C@@H]1O)C1=NC(=O)NC(=O)C1=N2
- R group 2 Coenzyme A homo sapiens (MNXM2278; biggM:R2coa_hs), C22H31N7O17P3S*, charge -4, SMILES [*]C(=O)SCCNC(=O)CCNC(=O)[C@H](O)C(C)(C)COP(=O)([O-])OP(=O)([O-])OC[C@H]1O[C@@H](N2C=NC3=C2N=CN=C3N)[C@H](O)[C@@H]1OP(=O)([O-])[O-]
- NADP(+) (MNXM5; chebi:58349), C21H25N7O17P3, charge -3, SMILES NC(=O)C1=CC=C[N+]([C@@H]2O[C@H](COP(=O)([O-])OP(=O)([O-])OC[C@H]3O[C@@H](N4C=NC5=C4N=CN=C5N)[C@H](OP(=O)([O-])[O-])[C@@H]3O)[C@@H](O)[C@H]2O)=C1

The same reaction in each source database:
- BiGG ARTFR204 (R group artificial flux): 2 Flavin adenine dinucleotide oxidized [mitochondrion] + 2 Nicotinamide adenine dinucleotide phosphate [mitochondrion] + 1.125 R group 2 Coenzyme A homo sapiens [cytosol] = 2 Flavin adenine dinucleotide reduced [mitochondrion] + 2 H+ [mitochondrion] + 2 Nicotinamide adenine dinucleotide phosphate - reduced [mitochondrion] + Stearidonyl coenzyme A [cytosol]
